# SRMS
Organism: Homo sapiens
Modification: phosphorylation
Protein name: Tyrosine-protein kinase Srms

Substrates and sites (the sources may list a subunit or partner of the modifying enzyme):
- FKBP5: Tyr54 [PhosphoSite, SIGNOR, Sparser; PMID 34077419]
- MAP2K4: Tyr269 [SIGNOR; PMID 37020040]; Tyr307 [SIGNOR; PMID 37020040]
- PTK6: Tyr447 [PhosphoSite, Reactome]
- SRMS: Tyr380 [PhosphoSite]